Organism: Saccharomyces cerevisiae S288C
Source: Gene Ontology annotations (SGD)

Targets (6):
- DRS2 (S000000024), aminophospholipid-translocating P4-type ATPase DRS2: target of protein kinase activity, direct assay, PMID 18199685
- DNF1 (S000000968), aminophospholipid-translocating P4-type ATPase DNF1: target of protein kinase activity, direct assay, PMID 18199685
- DNF2 (S000002500), aminophospholipid-translocating P4-type ATPase DNF2: target of protein kinase activity, direct assay, PMID 18199685
- DNF3 (S000004772), aminophospholipid-translocating P4-type ATPase DNF3: target of protein kinase activity, direct assay, PMID 18199685
- YPK1 (S000001609), serine/threonine protein kinase YPK1: target of protein serine/threonine kinase activity, direct assay, PMID 19966303; target of protein serine/threonine kinase activity, genetic interaction, PMID 19966303; target of protein serine/threonine kinase activity, mutant phenotype, PMID 19966303
- AKL1 (S000000263), serine/threonine protein kinase AKL1: target of protein serine/threonine kinase activity, direct assay, PMID 28069741; target of protein serine/threonine kinase activity, direct assay, PMID 29895620

Protein: FPK1
Regulator gene: S000005330, serine/threonine protein kinase FPK1
